MNXR178519: RXN0-6717.c

Reaction: pyruvate + PTSI-PHOSPHORYLATED = PTSI-MONOMER + phosphoenolpyruvate
Not balanced or not checked.

The same reaction in each source database:
- ModelSEED rxn28784 (RXN0-6717.c): Phosphoenolpyruvate + PTSI-MONOMER = Pyruvate + PTSI-PHOSPHORYLATED
